Relations of Homo sapiens CFH in Comparative Toxicogenomics Database, through Pathway Commons
Pathway Commons computed the links between genes from records about chemicals. Many just mean that two genes share a chemical or a treatment in the cited papers.

CFH has its expression controlled by TGFB1 [PMID 30165855].
CFH has its state changed by ABCG2 [PMID 23896426, 37660740]; ATOX1 [PMID 23896426, 32278528]; ATP7A [PMID 11350187, 14985339, 15467011, 15923132, 21336677, 23345593 and 5 more]; ATP7B [PMID 16549536, 23896426, 24368744, 24522273, 32278528]; CA1 [PMID 23720494, 23896426]; CLDN3 [PMID 23053666, 23896426]; CLDN4 [PMID 23053666, 23896426]; EGF [PMID 1502195, 23896426]; ESR1 [PMID 23896426, 31689473]; GCLC [PMID 23896426]; HSPA1B [PMID 16513158, 23896426]; IFNA1 [PMID 16005709, 23896426]; IFNA13 [PMID 16005709, 23896426]; IFNG [PMID 19306086, 23896426]; IL1A [PMID 1502195, 9278552, 23896426]; IL1B [PMID 1502195, 23896426]; IL6 [PMID 16513158, 20471814, 21333594, 23896426]; LEP [PMID 10965932, 23896426]; MCOLN1 [PMID 20864526, 23896426]; MIR182 [PMID 22045813, 23896426]; MIR183 [PMID 22045813, 23896426]; MIR96 [PMID 22045813, 23896426]; MT1A [PMID 22995156, 23896426]; MT2A [PMID 20303360, 21328412, 23896426]; MTHFR [PMID 23896426, 24583748].
CFH has its state changed by NBDY [PMID 23720494, 23896426]; NGB [PMID 19154338, 23896426]; PPCDC [PMID 23720494, 23896426]; PSEN1 [PMID 21239495, 23896426]; SCO1 [PMID 21563821, 23896426]; SCO2 [PMID 21563821, 23345593, 23896426]; SELENBP1 [PMID 23720494, 23896426]; SLC11A2 [PMID 12388109, 19306086, 22562489, 23896426, 28904291]; SLC30A1 [PMID 18615482, 23896426]; SLC30A2 [PMID 17065149, 17126599, 17349999, 19494234, 19496757, 23896426]; SLC30A3 [PMID 17349999, 23896426]; SLC30A5 [PMID 17234632, 23896426]; SLC30A8 [PMID 16984975, 23896426]; SLC31A1 [PMID 23896426, 25594011, 32278528]; SLC31A2 [PMID 23896426, 24522273]; SLC39A1 [PMID 11301334, 12888280, 14525987, 15322118, 17126599, 23896426 and 1 more]; SLC39A14 [PMID 23896426, 28904291]; SLC39A4 [PMID 12801924, 14709598, 15322118, 17126599, 17202136, 23896426]; SLC39A6 [PMID 12839489, 17126599, 18272141, 23896426]; SLC39A8 [PMID 18390834, 22345571, 23896426, 26102734, 34822840]; SLC47A1 [PMID 23896426, 27871888]; SLC47A2 [PMID 23896426, 27871888]; SLC8A1 [PMID 10329968, 23896426]; SMIM1 [PMID 23720494, 23896426]; TNF [PMID 7532385, 16513158, 19306086, 22345571, 23896426].
CFH has its state changed by TRPM7 [PMID 23896426, 30770447, 32080757]; TRPV5 [PMID 23896426, 23968883]; TRPV6 [PMID 21146870, 23896426, 23968883].
CFH is affected by 1-naphthyl isothiocyanate [PMID 27344345]; 17alpha-ethynylestradiol [PMID 27344345]; 17beta-estradiol [PMID 30165855]; 2,2',4,4'-Tetrabromodiphenyl ether [PMID 31675489]; 2,4,6-tribromophenol [PMID 31675489]; 3,3',5,5'-tetrabromobisphenol A [PMID 31675489]; BKM120 [PMID 36139627]; Copper; N(alpha)-methyl-L-tryptophan [PMID 31054353]; N-Acetyl-S-(1,2-dichlorovinyl)-cysteine [PMID 16844155]; Rosiglitazone [PMID 25572481]; S-(1,2-dichlorovinyl)-L-cysteine [PMID 35811015]; Selenium [PMID 19244175]; Zinc deficiency; aflatoxin B1 [PMID 23630614, 27153756]; arsenite(3-) [PMID 23974009]; butanal [PMID 26079696]; butyric acid [PMID 34581912]; cadmium atom; chlorpromazine [PMID 27344345]; cisplatin [PMID 27392435]; clorgyline [PMID 19691856]; cyclosporin A [PMID 19770486, 20106945, 23830897, 27344345, 27989131]; doxorubicin [PMID 29803840]; ethanol [PMID 31059573].
CFH is affected by lipopolysaccharide [PMID 35811015]; nickel atom; olanzapine [PMID 25821032]; paracetamol [PMID 26690555, 27761495]; phenobarbital [PMID 19159669, 23091169]; progesterone [PMID 20864642, 21795739]; silicon dioxide [PMID 19073995, 25895662, 28425640]; sodium arsenite [PMID 29361514, 34032870]; sotorasib [PMID 36139627]; testosterone enanthate [PMID 17440010]; trametinib [PMID 36139627]; trichostatin A [PMID 24935251]; troglitazone [PMID 19140230]; valproic acid [PMID 29154799].